Module: CDP-Abe biosynthesis, Glc-1P => CDP-Abe
KEGG module M01030
Class: Pathway modules > Glycan metabolism > Nucleotide sugar biosynthesis

[Reaction steps]
(1) D-Glucose 1-phosphate => CDP-glucose. CTP + D-Glucose 1-phosphate <=> Diphosphate + CDP-glucose (R00956, EC 2.7.7.33); catalysed by glucose-1-phosphate cytidylyltransferase (rfbF, K00978).
(2) CDP-glucose => CDP-4-dehydro-6-deoxy-D-glucose. CDP-glucose <=> CDP-4-dehydro-6-deoxy-D-glucose + H2O (R02426, EC 4.2.1.45); catalysed by CDP-glucose 4,6-dehydratase (rfbG, K01709).
(3) CDP-4-dehydro-6-deoxy-D-glucose => CDP-4-dehydro-3,6-dideoxy-D-glucose. CDP-4-dehydro-3,6-dideoxy-D-glucose + NAD+ + H2O <=> CDP-4-dehydro-6-deoxy-D-glucose + NADH + H+ (R03391, EC 1.17.1.1); catalysed by CDP-4-dehydro-6-deoxyglucose reductase, E3 (ascD, ddhD, K00523), CDP-4-dehydro-6-deoxyglucose reductase, E1 (ascC, ddhC, K12452). Alternatively: CDP-4-dehydro-3,6-dideoxy-D-glucose + NADP+ + H2O <=> CDP-4-dehydro-6-deoxy-D-glucose + NADPH + H+ (R03392, EC 1.17.1.1); catalysed by CDP-4-dehydro-6-deoxyglucose reductase, E3 (ascD, ddhD, K00523), CDP-4-dehydro-6-deoxyglucose reductase, E1 (ascC, ddhC, K12452).
(4) CDP-4-dehydro-3,6-dideoxy-D-glucose => CDP-abequose. CDP-4-dehydro-3,6-dideoxy-D-glucose + NADPH + H+ <=> CDP-abequose + NADP+ (R08711, EC 1.1.1.341, 4.2.1.-); catalysed by CDP-abequose synthase (rfbJ, K12455), CDP-abequose synthase (rfbJ, K19632).

[Required orthologs, block by block]
(1) glucose-1-phosphate cytidylyltransferase (rfbF, K00978)
(2) CDP-glucose 4,6-dehydratase (rfbG, K01709)
(3) complex of CDP-4-dehydro-6-deoxyglucose reductase, E1 (ascC, ddhC, K12452) + CDP-4-dehydro-6-deoxyglucose reductase, E3 (ascD, ddhD, K00523)
(4) CDP-abequose synthase (rfbJ, K12455) or CDP-abequose synthase (rfbJ, K19632)

[Logical definition]
K00978 K01709 K12452+K00523 (K12455,K19632)

[Organisms with the complete set]
33 genomes: Bacteria 33
Including Salmonella enterica subsp. enterica serovar Typhimurium LT2, Salmonella enterica subsp. enterica serovar Typhimurium 14028S, Salmonella enterica subsp. enterica serovar Typhimurium D23580, Salmonella enterica subsp. enterica serovar Typhimurium SL1344, Salmonella enterica subsp. enterica serovar Typhimurium T000240, Salmonella enterica subsp. enterica serovar Typhimurium UK-1

[Pathways]
O-Antigen nucleotide sugar biosynthesis (map00541)
Metabolic pathways (map01100)
Biosynthesis of nucleotide sugars (map01250)

[References]
Wyk P and Reeves P. Identification and sequence of the gene for abequose synthase, which confers antigenic specificity on group B salmonellae: homology with galactose epimerase. J Bacteriol 171:5687-93 (1989) PMID:2793832
Hobbs M and Reeves PR. Genetic organisation and evolution of Yersinia pseudotuberculosis 3,6-dideoxyhexose biosynthetic genes. Biochim Biophys Acta 1245:273-7 (1995) PMID:8541300
